One subsystem of OptFlux repository model iCyj826, a genome-scale metabolic model of an organism that the file does not name: 1 reaction and 3 genes.
The model file names no subsystems; reactions are grouped by the subsystem or pathway that their identifiers have in BiGG, VMH, KEGG or MetaCyc, so a group may be only a fragment of its pathway.

1. UDP galactose:undecaprenyl-phosphate galactose phosphotransferase, EC 2.7.8.6
   UDP-galactose + Undecaprenylphosphate <-> UMP + alpha-D-Galactosyl-diphosphoundecaprenol  (cytosol)
   Genes: Cyan7822_0913 or Cyan7822_2007 or Cyan7822_4310

Subsystem: succinoglycan biosynthesis